A KEGG ortholog group

[Pathways]
  Two-component system (map02020)
  Flagellar assembly (map02040)
  NOD-like receptor signaling pathway (map04621)
  Plant-pathogen interaction (map04626)
  Shigellosis (map05131)
  Salmonella infection (map05132)
  Legionellosis (map05134)

[Functional classification]
  KEGG Orthology (KO) > Brite Hierarchies > Protein families: signaling and cellular processes > Bacterial motility proteins
  Bacterial motility proteins > Flagellar system > Flagellar assembly proteins > Filament

The ortholog described above: flagellin
KEGG ortholog K02406
Symbol: fliC, hag

[Genes in model organisms]
  Escherichia coli K-12 MG1655: fliC
  Bacillus subtilis subsp. subtilis 168: hag
  Pseudomonas aeruginosa PAO1: fliC

[Cross-references]
  COG: COG1344

[References]
  DeLange RJ et al. Amino acid sequence of flagellin of Bacillus subtilis 168. III. Tryptic peptides, N-bromosuccinimide peptides, and the complete amino acid sequence. J Biol Chem 251:705-11 (1976) PMID:814121
  Kuwajima G et al. Nucleotide sequence of the hag gene encoding flagellin of Escherichia coli. J Bacteriol 168:1479-83 (1986) PMID:3536885
